Ionomycin (part 4 of 18)
Oryctolagus cuniculus, Comparative Toxicogenomics Database, MeSH D015759

- [Tetradecanoylphorbol Acetate co-treated with Ionomycin] results in increased expression of CGAS mRNA (PMID 25613284)
- [Tetradecanoylphorbol Acetate co-treated with Ionomycin] results in increased expression of CH25H mRNA (PMID 25613284)
- [Tetradecanoylphorbol Acetate co-treated with Ionomycin] results in increased expression of CHAC1 mRNA (PMID 25613284)
- [Tetradecanoylphorbol Acetate co-treated with Ionomycin] results in increased expression of CHCHD7 mRNA (PMID 25613284)
- [Tetradecanoylphorbol Acetate co-treated with Ionomycin] results in increased expression of CHD4 mRNA (PMID 25613284)
- [Tetradecanoylphorbol Acetate co-treated with Ionomycin] results in increased expression of CHEK1 mRNA (PMID 25613284)
- [Tetradecanoylphorbol Acetate co-treated with Ionomycin] results in decreased expression of CHGB mRNA (PMID 25613284)
- [Tetradecanoylphorbol Acetate co-treated with Ionomycin] results in decreased expression of CHI3L1 mRNA (PMID 25613284)
- [Tetradecanoylphorbol Acetate co-treated with Ionomycin] results in decreased expression of CHIT1 mRNA (PMID 25613284)
- [Tetradecanoylphorbol Acetate co-treated with Ionomycin] results in decreased expression of CHMP2A mRNA (PMID 25613284)
- [Tetradecanoylphorbol Acetate co-treated with Ionomycin] results in decreased expression of CHMP2B mRNA (PMID 25613284)
- [Tetradecanoylphorbol Acetate co-treated with Ionomycin] results in decreased expression of CHMP4B mRNA (PMID 25613284)
- [Tetradecanoylphorbol Acetate co-treated with Ionomycin] affects the expression of CHMP7 mRNA (PMID 25613284)
- [Tetradecanoylphorbol Acetate co-treated with Ionomycin] results in decreased expression of CHN2 mRNA (PMID 25613284)
- [Tetradecanoylphorbol Acetate co-treated with Ionomycin] results in increased expression of CHORDC1 mRNA (PMID 25613284)
- [Tetradecanoylphorbol Acetate co-treated with Ionomycin] results in decreased expression of CHPT1 mRNA (PMID 25613284)
- [Tetradecanoylphorbol Acetate co-treated with Ionomycin] results in decreased expression of CHRNA4 mRNA (PMID 25613284)
- [Tetradecanoylphorbol Acetate co-treated with Ionomycin] results in increased expression of CHRNA9 mRNA (PMID 25613284)
- [Tetradecanoylphorbol Acetate co-treated with Ionomycin] results in decreased expression of CHRNE mRNA (PMID 25613284)
- [Tetradecanoylphorbol Acetate co-treated with Ionomycin] results in decreased expression of CHST1 mRNA (PMID 25613284)
- [Tetradecanoylphorbol Acetate co-treated with Ionomycin] results in increased expression of CHST11 mRNA (PMID 25613284)
- [Tetradecanoylphorbol Acetate co-treated with Ionomycin] results in decreased expression of CHST15 mRNA (PMID 25613284)
- [Tetradecanoylphorbol Acetate co-treated with Ionomycin] results in decreased expression of CHST7 mRNA (PMID 25613284)
- [Tetradecanoylphorbol Acetate co-treated with Ionomycin] results in increased expression of CHUK mRNA (PMID 25613284)
- [Tetradecanoylphorbol Acetate co-treated with Ionomycin] results in decreased expression of CIAO1 mRNA (PMID 25613284)
- [Tetradecanoylphorbol Acetate co-treated with Ionomycin] results in increased expression of CIAPIN1 mRNA (PMID 25613284)
- [Tetradecanoylphorbol Acetate co-treated with Ionomycin] affects the expression of CIART mRNA (PMID 25613284)
- [Tetradecanoylphorbol Acetate co-treated with Ionomycin] affects the expression of CIBAR1 mRNA (PMID 25613284)
- [Tetradecanoylphorbol Acetate co-treated with Ionomycin] results in increased expression of CIC mRNA (PMID 25613284)
- [Tetradecanoylphorbol Acetate co-treated with Ionomycin] results in decreased expression of CIITA mRNA (PMID 25613284)
- [Tetradecanoylphorbol Acetate co-treated with Ionomycin] results in increased expression of CISD1 mRNA (PMID 25613284)
- [Tetradecanoylphorbol Acetate co-treated with Ionomycin] results in decreased expression of CITED4 mRNA (PMID 25613284)
- [Tetradecanoylphorbol Acetate co-treated with Ionomycin] results in decreased expression of CIZ1 mRNA (PMID 25613284)
- [Tetradecanoylphorbol Acetate co-treated with Ionomycin] results in increased expression of CKAP5 mRNA (PMID 25613284)
- [Tetradecanoylphorbol Acetate co-treated with Ionomycin] results in decreased expression of CKM mRNA (PMID 25613284)
- [Tetradecanoylphorbol Acetate co-treated with Ionomycin] results in increased expression of CKS1B mRNA (PMID 25613284)
- [Tetradecanoylphorbol Acetate co-treated with Ionomycin] results in decreased expression of CLDN1 mRNA (PMID 25613284)
- [Tetradecanoylphorbol Acetate co-treated with Ionomycin] results in decreased expression of CLDN12 mRNA (PMID 25613284)
- [Tetradecanoylphorbol Acetate co-treated with Ionomycin] results in increased expression of CLDN19 mRNA (PMID 25613284)
- [Tetradecanoylphorbol Acetate co-treated with Ionomycin] results in increased expression of CLDN23 mRNA (PMID 25613284)
- [Tetradecanoylphorbol Acetate co-treated with Ionomycin] results in decreased expression of CLDN3 mRNA (PMID 25613284)
- [Tetradecanoylphorbol Acetate co-treated with Ionomycin] results in decreased expression of CLDN9 mRNA (PMID 25613284)
- [Tetradecanoylphorbol Acetate co-treated with Ionomycin] results in increased expression of CLDND1 mRNA (PMID 25613284)
- [Tetradecanoylphorbol Acetate co-treated with Ionomycin] results in decreased expression of CLEC1B mRNA (PMID 25613284)
- [Tetradecanoylphorbol Acetate co-treated with Ionomycin] results in decreased expression of CLEC4A mRNA (PMID 25613284)
- [Tetradecanoylphorbol Acetate co-treated with Ionomycin] results in decreased expression of CLEC4D mRNA (PMID 25613284)
- [Tetradecanoylphorbol Acetate co-treated with Ionomycin] results in decreased expression of CLEC4E mRNA (PMID 25613284)
- [Tetradecanoylphorbol Acetate co-treated with Ionomycin] results in decreased expression of CLEC5A mRNA (PMID 25613284)
- [Tetradecanoylphorbol Acetate co-treated with Ionomycin] results in decreased expression of CLEC7A mRNA (PMID 25613284)
- [Tetradecanoylphorbol Acetate co-treated with Ionomycin] results in decreased expression of CLIC1 mRNA (PMID 25613284)
- [Tetradecanoylphorbol Acetate co-treated with Ionomycin] results in decreased expression of CLIC2 mRNA (PMID 25613284)
- [Tetradecanoylphorbol Acetate co-treated with Ionomycin] results in increased expression of CLIC4 mRNA (PMID 25613284)
- [Tetradecanoylphorbol Acetate co-treated with Ionomycin] results in decreased expression of CLINT1 mRNA (PMID 25613284)
- [Tetradecanoylphorbol Acetate co-treated with Ionomycin] results in decreased expression of CLK1 mRNA (PMID 25613284)
- [Tetradecanoylphorbol Acetate co-treated with Ionomycin] results in decreased expression of CLK2 mRNA (PMID 25613284)
- [Tetradecanoylphorbol Acetate co-treated with Ionomycin] results in decreased expression of CLK4 mRNA (PMID 25613284)
- [Tetradecanoylphorbol Acetate co-treated with Ionomycin] results in increased expression of CLMN mRNA (PMID 25613284)
- [Tetradecanoylphorbol Acetate co-treated with Ionomycin] results in decreased expression of CLN3 mRNA (PMID 25613284)
- [Tetradecanoylphorbol Acetate co-treated with Ionomycin] results in decreased expression of CLN5 mRNA (PMID 25613284)
- [Tetradecanoylphorbol Acetate co-treated with Ionomycin] results in increased expression of CLNS1A mRNA (PMID 25613284)
- [Tetradecanoylphorbol Acetate co-treated with Ionomycin] results in increased expression of CLP1 mRNA (PMID 25613284)
- [Tetradecanoylphorbol Acetate co-treated with Ionomycin] results in decreased expression of CLPS mRNA (PMID 25613284)
- [Tetradecanoylphorbol Acetate co-treated with Ionomycin] results in decreased expression of CLPTM1 mRNA (PMID 25613284)
- [Tetradecanoylphorbol Acetate co-treated with Ionomycin] results in increased expression of CLPX mRNA (PMID 25613284)
- [Tetradecanoylphorbol Acetate co-treated with Ionomycin] results in decreased expression of CLUAP1 mRNA (PMID 25613284)
- [Tetradecanoylphorbol Acetate co-treated with Ionomycin] results in increased expression of CLUH mRNA (PMID 25613284)
- [Tetradecanoylphorbol Acetate co-treated with Ionomycin] results in decreased expression of CMAS mRNA (PMID 25613284)
- [Tetradecanoylphorbol Acetate co-treated with Ionomycin] results in increased expression of CMC1 mRNA (PMID 25613284)
- [Tetradecanoylphorbol Acetate co-treated with Ionomycin] results in increased expression of CMC2 mRNA (PMID 25613284)
- [Tetradecanoylphorbol Acetate co-treated with Ionomycin] affects the expression of CMPK1 mRNA (PMID 25613284)
- [Tetradecanoylphorbol Acetate co-treated with Ionomycin] results in decreased expression of CMPK2 mRNA (PMID 25613284)
- [Tetradecanoylphorbol Acetate co-treated with Ionomycin] results in increased expression of CMSS1 mRNA (PMID 25613284)
- [Tetradecanoylphorbol Acetate co-treated with Ionomycin] results in decreased expression of CMTM3 mRNA (PMID 25613284)
- [Tetradecanoylphorbol Acetate co-treated with Ionomycin] results in decreased expression of CMTM6 mRNA (PMID 25613284)
- [Tetradecanoylphorbol Acetate co-treated with Ionomycin] results in decreased expression of CMTM8 mRNA (PMID 25613284)
- [Tetradecanoylphorbol Acetate co-treated with Ionomycin] results in increased expression of CNIH1 mRNA (PMID 25613284)
- [Tetradecanoylphorbol Acetate co-treated with Ionomycin] results in increased expression of CNIH4 mRNA (PMID 25613284)
- [Tetradecanoylphorbol Acetate co-treated with Ionomycin] results in decreased expression of CNMD mRNA (PMID 25613284)
- [Tetradecanoylphorbol Acetate co-treated with Ionomycin] results in increased expression of CNOT9 mRNA (PMID 25613284)
- [Tetradecanoylphorbol Acetate co-treated with Ionomycin] results in decreased expression of CNPPD1 mRNA (PMID 25613284)
- [Tetradecanoylphorbol Acetate co-treated with Ionomycin] results in decreased expression of CNPY3 mRNA (PMID 25613284)
- [Tetradecanoylphorbol Acetate co-treated with Ionomycin] results in decreased expression of CNR2 mRNA (PMID 25613284)
- [Tetradecanoylphorbol Acetate co-treated with Ionomycin] results in decreased expression of CNTRL mRNA (PMID 25613284)
- [Tetradecanoylphorbol Acetate co-treated with Ionomycin] results in increased expression of CNTROB mRNA (PMID 25613284)
- [Tetradecanoylphorbol Acetate co-treated with Ionomycin] results in decreased expression of COASY mRNA (PMID 25613284)
- [Tetradecanoylphorbol Acetate co-treated with Ionomycin] results in increased expression of COBLL1 mRNA (PMID 25613284)
- [Tetradecanoylphorbol Acetate co-treated with Ionomycin] results in decreased expression of COG4 mRNA (PMID 25613284)
- [Tetradecanoylphorbol Acetate co-treated with Ionomycin] results in decreased expression of COG5 mRNA (PMID 25613284)
- [Tetradecanoylphorbol Acetate co-treated with Ionomycin] results in decreased expression of COG6 mRNA (PMID 25613284)
- [Tetradecanoylphorbol Acetate co-treated with Ionomycin] results in decreased expression of COG8 mRNA (PMID 25613284)
- [Tetradecanoylphorbol Acetate co-treated with Ionomycin] results in decreased expression of COL15A1 mRNA (PMID 25613284)
- [Tetradecanoylphorbol Acetate co-treated with Ionomycin] results in decreased expression of COL1A1 mRNA (PMID 25613284)
- [Tetradecanoylphorbol Acetate co-treated with Ionomycin] results in increased expression of COL1A2 mRNA (PMID 25613284)
- [Tetradecanoylphorbol Acetate co-treated with Ionomycin] results in decreased expression of COL23A1 mRNA (PMID 25613284)
- [Tetradecanoylphorbol Acetate co-treated with Ionomycin] results in increased expression of COL27A1 mRNA (PMID 25613284)
- [Tetradecanoylphorbol Acetate co-treated with Ionomycin] results in decreased expression of COL5A1 mRNA (PMID 25613284)
- [Tetradecanoylphorbol Acetate co-treated with Ionomycin] results in increased expression of COL6A1 mRNA (PMID 25613284)
- [Tetradecanoylphorbol Acetate co-treated with Ionomycin] results in decreased expression of COLEC12 mRNA (PMID 25613284)
- [Tetradecanoylphorbol Acetate co-treated with Ionomycin] results in decreased expression of COMMD1 mRNA (PMID 25613284)
- [Tetradecanoylphorbol Acetate co-treated with Ionomycin] affects the expression of COMMD10 mRNA (PMID 25613284)
- [Tetradecanoylphorbol Acetate co-treated with Ionomycin] results in increased expression of COMMD2 mRNA (PMID 25613284)
- [Tetradecanoylphorbol Acetate co-treated with Ionomycin] results in decreased expression of COMMD3 mRNA (PMID 25613284)
- [Tetradecanoylphorbol Acetate co-treated with Ionomycin] results in increased expression of COMMD6 mRNA (PMID 25613284)
- [Tetradecanoylphorbol Acetate co-treated with Ionomycin] results in decreased expression of COMMD7 mRNA (PMID 25613284)
- [Tetradecanoylphorbol Acetate co-treated with Ionomycin] results in decreased expression of COMMD9 mRNA (PMID 25613284)
- [Tetradecanoylphorbol Acetate co-treated with Ionomycin] results in increased expression of COMTD1 mRNA (PMID 25613284)
- [Tetradecanoylphorbol Acetate co-treated with Ionomycin] results in decreased expression of COP1 mRNA (PMID 25613284)
- [Tetradecanoylphorbol Acetate co-treated with Ionomycin] results in increased expression of COPRS mRNA (PMID 25613284)
- [Tetradecanoylphorbol Acetate co-treated with Ionomycin] results in increased expression of COPS4 mRNA (PMID 25613284)
- [Tetradecanoylphorbol Acetate co-treated with Ionomycin] results in increased expression of COPS5 mRNA (PMID 25613284)
- [Tetradecanoylphorbol Acetate co-treated with Ionomycin] results in increased expression of COPS7B mRNA (PMID 25613284)
- [Tetradecanoylphorbol Acetate co-treated with Ionomycin] results in increased expression of COQ10A mRNA (PMID 25613284)
- [Tetradecanoylphorbol Acetate co-treated with Ionomycin] results in decreased expression of COQ2 mRNA (PMID 25613284)
- [Tetradecanoylphorbol Acetate co-treated with Ionomycin] results in increased expression of COQ3 mRNA (PMID 25613284)
- [Tetradecanoylphorbol Acetate co-treated with Ionomycin] results in increased expression of COQ4 mRNA (PMID 25613284)
- [Tetradecanoylphorbol Acetate co-treated with Ionomycin] results in increased expression of COQ7 mRNA (PMID 25613284)
- [Tetradecanoylphorbol Acetate co-treated with Ionomycin] results in increased expression of COQ9 mRNA (PMID 25613284)
- [Tetradecanoylphorbol Acetate co-treated with Ionomycin] results in decreased expression of CORO1A mRNA (PMID 25613284)
- [Tetradecanoylphorbol Acetate co-treated with Ionomycin] results in increased expression of CORO1C mRNA (PMID 25613284)
- [Tetradecanoylphorbol Acetate co-treated with Ionomycin] results in decreased expression of CORO6 mRNA (PMID 25613284)
- [Tetradecanoylphorbol Acetate co-treated with Ionomycin] results in decreased expression of COTL1 mRNA (PMID 25613284)
- [Tetradecanoylphorbol Acetate co-treated with Ionomycin] results in increased expression of COX6B mRNA (PMID 25613284)
- [Tetradecanoylphorbol Acetate co-treated with Ionomycin] results in increased expression of COXFA4 mRNA (PMID 25613284)
- [Tetradecanoylphorbol Acetate co-treated with Ionomycin] results in decreased expression of CP mRNA (PMID 25613284)
- [Tetradecanoylphorbol Acetate co-treated with Ionomycin] results in decreased expression of CPD mRNA (PMID 25613284)
- [Tetradecanoylphorbol Acetate co-treated with Ionomycin] results in increased expression of CPE mRNA (PMID 25613284)
- [Tetradecanoylphorbol Acetate co-treated with Ionomycin] results in decreased expression of CPEB4 mRNA (PMID 25613284)
- [Tetradecanoylphorbol Acetate co-treated with Ionomycin] results in increased expression of CPLX2 mRNA (PMID 25613284)
- [Tetradecanoylphorbol Acetate co-treated with Ionomycin] results in decreased expression of CPNE3 mRNA (PMID 25613284)
- [Tetradecanoylphorbol Acetate co-treated with Ionomycin] results in increased expression of CPNE8 mRNA (PMID 25613284)
- [Tetradecanoylphorbol Acetate co-treated with Ionomycin] results in decreased expression of CPPED1 mRNA (PMID 25613284)
- [Tetradecanoylphorbol Acetate co-treated with Ionomycin] results in decreased expression of CPQ mRNA (PMID 25613284)
- [Tetradecanoylphorbol Acetate co-treated with Ionomycin] results in decreased expression of CPSF2 mRNA (PMID 25613284)
- [Tetradecanoylphorbol Acetate co-treated with Ionomycin] results in increased expression of CPSF6 mRNA (PMID 25613284)
- [Tetradecanoylphorbol Acetate co-treated with Ionomycin] results in decreased expression of CPVL mRNA (PMID 25613284)
- [Tetradecanoylphorbol Acetate co-treated with Ionomycin] results in decreased expression of CRAMP1 mRNA (PMID 25613284)
- [Tetradecanoylphorbol Acetate co-treated with Ionomycin] results in decreased expression of CREB1 mRNA (PMID 25613284)
- [Tetradecanoylphorbol Acetate co-treated with Ionomycin] results in decreased expression of CREB3 mRNA (PMID 25613284)
- [Tetradecanoylphorbol Acetate co-treated with Ionomycin] results in decreased expression of CREB5 mRNA (PMID 25613284)
- [Tetradecanoylphorbol Acetate co-treated with Ionomycin] results in decreased expression of CREBBP mRNA (PMID 25613284)
- [Tetradecanoylphorbol Acetate co-treated with Ionomycin] results in decreased expression of CREBL2 mRNA (PMID 25613284)
- [Tetradecanoylphorbol Acetate co-treated with Ionomycin] results in decreased expression of CREBRF mRNA (PMID 25613284)
- [Tetradecanoylphorbol Acetate co-treated with Ionomycin] results in decreased expression of CREBZF mRNA (PMID 25613284)
- [Tetradecanoylphorbol Acetate co-treated with Ionomycin] results in decreased expression of CREG1 mRNA (PMID 25613284)
- [Tetradecanoylphorbol Acetate co-treated with Ionomycin] results in decreased expression of CRIM1 mRNA (PMID 25613284)
- [Tetradecanoylphorbol Acetate co-treated with Ionomycin] results in increased expression of CRIP3 mRNA (PMID 25613284)
- [Tetradecanoylphorbol Acetate co-treated with Ionomycin] results in decreased expression of CRLF3 mRNA (PMID 25613284)
- [Tetradecanoylphorbol Acetate co-treated with Ionomycin] results in increased expression of CRLS1 mRNA (PMID 25613284)
- [Tetradecanoylphorbol Acetate co-treated with Ionomycin] results in decreased expression of CROT mRNA (PMID 25613284)
- [Tetradecanoylphorbol Acetate co-treated with Ionomycin] results in increased expression of CRTAM mRNA (PMID 25613284)
- [Tetradecanoylphorbol Acetate co-treated with Ionomycin] results in decreased expression of CRTAP mRNA (PMID 25613284)
- [Tetradecanoylphorbol Acetate co-treated with Ionomycin] results in increased expression of CRY1 mRNA (PMID 25613284)
- [Tetradecanoylphorbol Acetate co-treated with Ionomycin] affects the expression of CRYAA mRNA (PMID 25613284)
- [Tetradecanoylphorbol Acetate co-treated with Ionomycin] results in increased expression of CRYAB mRNA (PMID 25613284)
- [Tetradecanoylphorbol Acetate co-treated with Ionomycin] results in decreased expression of CRYBA1 mRNA (PMID 25613284)
- [Tetradecanoylphorbol Acetate co-treated with Ionomycin] results in decreased expression of CRYBA4 mRNA (PMID 25613284)
- [Tetradecanoylphorbol Acetate co-treated with Ionomycin] results in decreased expression of CRYBG1 mRNA (PMID 25613284)
- [Tetradecanoylphorbol Acetate co-treated with Ionomycin] results in increased expression of CRYBG3 mRNA (PMID 25613284)
- [Tetradecanoylphorbol Acetate co-treated with Ionomycin] results in increased expression of CRYZ mRNA (PMID 25613284)
- [Tetradecanoylphorbol Acetate co-treated with Ionomycin] results in increased expression of CRYZL1 mRNA (PMID 25613284)
- [Tetradecanoylphorbol Acetate co-treated with Ionomycin] results in increased expression of CSE1L mRNA (PMID 25613284)
- [Tetradecanoylphorbol Acetate co-treated with Ionomycin] results in increased expression of CSF1 mRNA (PMID 25613284)
- [Tetradecanoylphorbol Acetate co-treated with Ionomycin] results in decreased expression of CSF1R mRNA (PMID 25613284)
- [Tetradecanoylphorbol Acetate co-treated with Ionomycin] results in increased expression of CSF2 mRNA (PMID 25613284)
- [Tetradecanoylphorbol Acetate co-treated with Ionomycin] results in decreased expression of CSF2RB mRNA (PMID 25613284)
- [Tetradecanoylphorbol Acetate co-treated with Ionomycin] results in decreased expression of CSF3 mRNA (PMID 25613284)
- [Tetradecanoylphorbol Acetate co-treated with Ionomycin] results in decreased expression of CSGALNACT2 mRNA (PMID 25613284)
- [Tetradecanoylphorbol Acetate co-treated with Ionomycin] results in decreased expression of CSK mRNA (PMID 25613284)
- [Tetradecanoylphorbol Acetate co-treated with Ionomycin] results in increased expression of CSNK1D mRNA (PMID 25613284)
- [Tetradecanoylphorbol Acetate co-treated with Ionomycin] results in increased expression of CSNK1E mRNA (PMID 25613284)
- [Tetradecanoylphorbol Acetate co-treated with Ionomycin] results in increased expression of CSNK2A2 mRNA (PMID 25613284)
- [Tetradecanoylphorbol Acetate co-treated with Ionomycin] results in decreased expression of CSRP1 mRNA (PMID 25613284)
- [Tetradecanoylphorbol Acetate co-treated with Ionomycin] results in decreased expression of CST3 mRNA (PMID 25613284)
- [Tetradecanoylphorbol Acetate co-treated with Ionomycin] results in increased expression of CSTB mRNA (PMID 25613284)
- [Tetradecanoylphorbol Acetate co-treated with Ionomycin] results in increased expression of CSTF2 mRNA (PMID 25613284)
- [Tetradecanoylphorbol Acetate co-treated with Ionomycin] results in increased expression of CTBP2 mRNA (PMID 25613284)
- [Tetradecanoylphorbol Acetate co-treated with Ionomycin] results in decreased expression of CTBS mRNA (PMID 25613284)
- [Tetradecanoylphorbol Acetate co-treated with Ionomycin] results in decreased expression of CTCF mRNA (PMID 25613284)
- [Tetradecanoylphorbol Acetate co-treated with Ionomycin] results in decreased expression of CTDSP1 mRNA (PMID 25613284)
- [Tetradecanoylphorbol Acetate co-treated with Ionomycin] results in decreased expression of CTDSP2 mRNA (PMID 25613284)
- [Tetradecanoylphorbol Acetate co-treated with Ionomycin] results in increased expression of CTH mRNA (PMID 25613284)
- [Tetradecanoylphorbol Acetate co-treated with Ionomycin] results in increased expression of CTHRC1 mRNA (PMID 25613284)
- [Tetradecanoylphorbol Acetate co-treated with Ionomycin] results in increased expression of CTLA4 mRNA (PMID 25613284)
- [Tetradecanoylphorbol Acetate co-treated with Ionomycin] results in decreased expression of CTNNA1 mRNA (PMID 25613284)
- [Tetradecanoylphorbol Acetate co-treated with Ionomycin] results in increased expression of CTNNAL1 mRNA (PMID 25613284)
- [Tetradecanoylphorbol Acetate co-treated with Ionomycin] results in decreased expression of CTNNBIP1 mRNA (PMID 25613284)
- [Tetradecanoylphorbol Acetate co-treated with Ionomycin] results in decreased expression of CTNND1 mRNA (PMID 25613284)
- [Tetradecanoylphorbol Acetate co-treated with Ionomycin] results in decreased expression of CTNS mRNA (PMID 25613284)
- [Tetradecanoylphorbol Acetate co-treated with Ionomycin] results in increased expression of CTPS1 mRNA (PMID 25613284)
- [Tetradecanoylphorbol Acetate co-treated with Ionomycin] affects the expression of CTSB mRNA (PMID 25613284)
- [Tetradecanoylphorbol Acetate co-treated with Ionomycin] results in increased expression of CTSC mRNA (PMID 25613284)
- [Tetradecanoylphorbol Acetate co-treated with Ionomycin] results in decreased expression of CTSD mRNA (PMID 25613284)
- [Tetradecanoylphorbol Acetate co-treated with Ionomycin] results in decreased expression of CTSE mRNA (PMID 25613284)
- [Tetradecanoylphorbol Acetate co-treated with Ionomycin] results in decreased expression of CTSH mRNA (PMID 25613284)
- [Tetradecanoylphorbol Acetate co-treated with Ionomycin] results in decreased expression of CTSK mRNA (PMID 25613284)
- [Tetradecanoylphorbol Acetate co-treated with Ionomycin] results in decreased expression of CTSS mRNA (PMID 25613284)
- [Tetradecanoylphorbol Acetate co-treated with Ionomycin] results in decreased expression of CTSZ mRNA (PMID 25613284)
- [Tetradecanoylphorbol Acetate co-treated with Ionomycin] results in increased expression of CTTN mRNA (PMID 25613284)
- [Tetradecanoylphorbol Acetate co-treated with Ionomycin] results in decreased expression of CUEDC2 mRNA (PMID 25613284)
- [Tetradecanoylphorbol Acetate co-treated with Ionomycin] results in increased expression of CUL1 mRNA (PMID 25613284)
- [Tetradecanoylphorbol Acetate co-treated with Ionomycin] results in increased expression of CUL2 mRNA (PMID 25613284)
- [Tetradecanoylphorbol Acetate co-treated with Ionomycin] results in increased expression of CUL4A mRNA (PMID 25613284)
- [Tetradecanoylphorbol Acetate co-treated with Ionomycin] results in decreased expression of CUL4B mRNA (PMID 25613284)
- [Tetradecanoylphorbol Acetate co-treated with Ionomycin] results in increased expression of CUTC mRNA (PMID 25613284)
- [Tetradecanoylphorbol Acetate co-treated with Ionomycin] results in increased expression of CWC22 mRNA (PMID 25613284)
- [Tetradecanoylphorbol Acetate co-treated with Ionomycin] results in decreased expression of CWC25 mRNA (PMID 25613284)
- [Tetradecanoylphorbol Acetate co-treated with Ionomycin] affects the expression of CWC27 mRNA (PMID 25613284)
- [Tetradecanoylphorbol Acetate co-treated with Ionomycin] results in decreased expression of CXCL10 mRNA (PMID 25613284)
- [Tetradecanoylphorbol Acetate co-treated with Ionomycin] results in decreased expression of CXCL9 mRNA (PMID 25613284)
- [Tetradecanoylphorbol Acetate co-treated with Ionomycin] results in decreased expression of CXCR4 mRNA (PMID 25613284)
- [Tetradecanoylphorbol Acetate co-treated with Ionomycin] results in increased expression of CXCR5 mRNA (PMID 25613284)
- [Tetradecanoylphorbol Acetate co-treated with Ionomycin] results in decreased expression of CYBB mRNA (PMID 25613284)
- [Tetradecanoylphorbol Acetate co-treated with Ionomycin] results in decreased expression of CYFIP1 mRNA (PMID 25613284)
- [Tetradecanoylphorbol Acetate co-treated with Ionomycin] results in decreased expression of CYLD mRNA (PMID 25613284)
- [Tetradecanoylphorbol Acetate co-treated with Ionomycin] results in decreased expression of CYP27A1 mRNA (PMID 25613284)
- [Tetradecanoylphorbol Acetate co-treated with Ionomycin] results in decreased expression of CYP2A10 mRNA (PMID 25613284)
- [Tetradecanoylphorbol Acetate co-treated with Ionomycin] results in decreased expression of CYP2J2 mRNA (PMID 25613284)
- [Tetradecanoylphorbol Acetate co-treated with Ionomycin] results in decreased expression of CYRIB mRNA (PMID 25613284)
- [Tetradecanoylphorbol Acetate co-treated with Ionomycin] results in decreased expression of CYTH1 mRNA (PMID 25613284)
- [Tetradecanoylphorbol Acetate co-treated with Ionomycin] results in decreased expression of CYTH2 mRNA (PMID 25613284)
- [Tetradecanoylphorbol Acetate co-treated with Ionomycin] results in decreased expression of CYTIP mRNA (PMID 25613284)
- [Tetradecanoylphorbol Acetate co-treated with Ionomycin] results in increased expression of DAAM1 mRNA (PMID 25613284)
- [Tetradecanoylphorbol Acetate co-treated with Ionomycin] results in decreased expression of DAB2 mRNA (PMID 25613284)
- [Tetradecanoylphorbol Acetate co-treated with Ionomycin] results in decreased expression of DACH1 mRNA (PMID 25613284)
- [Tetradecanoylphorbol Acetate co-treated with Ionomycin] results in decreased expression of DACT2 mRNA (PMID 25613284)
- [Tetradecanoylphorbol Acetate co-treated with Ionomycin] results in decreased expression of DAGLB mRNA (PMID 25613284)
- [Tetradecanoylphorbol Acetate co-treated with Ionomycin] results in increased expression of DALRD3 mRNA (PMID 25613284)
- [Tetradecanoylphorbol Acetate co-treated with Ionomycin] results in decreased expression of DAPK1 mRNA (PMID 25613284)
- [Tetradecanoylphorbol Acetate co-treated with Ionomycin] results in decreased expression of DAPP1 mRNA (PMID 25613284)
- [Tetradecanoylphorbol Acetate co-treated with Ionomycin] results in increased expression of DARS1 mRNA (PMID 25613284)
- [Tetradecanoylphorbol Acetate co-treated with Ionomycin] results in decreased expression of DAZAP2 mRNA (PMID 25613284)
- [Tetradecanoylphorbol Acetate co-treated with Ionomycin] results in increased expression of DBF4 mRNA (PMID 25613284)
- [Tetradecanoylphorbol Acetate co-treated with Ionomycin] affects the expression of DBI mRNA (PMID 25613284)
- [Tetradecanoylphorbol Acetate co-treated with Ionomycin] results in increased expression of DBR1 mRNA (PMID 25613284)
- [Tetradecanoylphorbol Acetate co-treated with Ionomycin] results in decreased expression of DBT mRNA (PMID 25613284)
- [Tetradecanoylphorbol Acetate co-treated with Ionomycin] results in decreased expression of DCAF11 mRNA (PMID 25613284)
- [Tetradecanoylphorbol Acetate co-treated with Ionomycin] results in increased expression of DCAF13 mRNA (PMID 25613284)
- [Tetradecanoylphorbol Acetate co-treated with Ionomycin] affects the expression of DCAF17 mRNA (PMID 25613284)
- [Tetradecanoylphorbol Acetate co-treated with Ionomycin] results in decreased expression of DCAF5 mRNA (PMID 25613284)
- [Tetradecanoylphorbol Acetate co-treated with Ionomycin] results in decreased expression of DCAF8 mRNA (PMID 25613284)
- [Tetradecanoylphorbol Acetate co-treated with Ionomycin] results in decreased expression of DCDC2B mRNA (PMID 25613284)
- [Tetradecanoylphorbol Acetate co-treated with Ionomycin] results in increased expression of DCK mRNA (PMID 25613284)
- [Tetradecanoylphorbol Acetate co-treated with Ionomycin] results in increased expression of DCLK3 mRNA (PMID 25613284)
- [Tetradecanoylphorbol Acetate co-treated with Ionomycin] results in increased expression of DCP1A mRNA (PMID 25613284)
- [Tetradecanoylphorbol Acetate co-treated with Ionomycin] results in decreased expression of DCP1B mRNA (PMID 25613284)
- [Tetradecanoylphorbol Acetate co-treated with Ionomycin] results in increased expression of DCSTAMP mRNA (PMID 25613284)
- [Tetradecanoylphorbol Acetate co-treated with Ionomycin] results in decreased expression of DCTN1 mRNA (PMID 25613284)
